Left side:
- adenylyl MoO3-molybdopterin cofactor [Mo(VI)O3-molybdopterin adenosine dinucleotide(4−)]: CHEBI:231441; formula C20H22MoN10O15P2S2, charge -4; SMILES Nc1nc2c(c(=O)[nH]1)N[C@H]1C3=C(S[Mo-2](=O)(=O)(=O)S3)[C@@H](COP(=O)([O-])OP(=O)([O-])OC[C@H]3O[C@@H](n4cnc5c(N)ncnc54)[C@H](O)[C@@H]3O)O[C@H]1N2
Right side:
- adenylyl MoO2(OH)-molybdopterin cofactor [Mo(VI)O2(OH)-molybdopterin adenosine dinucleotide(4−)]: CHEBI:231442; formula C20H22MoN10O15P2S2, charge -4; SMILES Nc1nc2c(c(=O)[nH]1)N[C@H]1C3=C(S[Mo-](=O)(=O)([O-])S3)[C@@H](COP(=O)([O-])OP(=O)([O-])OC[C@H]3O[C@@H](n4cnc5c(N)ncnc54)[C@H](O)[C@@H]3O)O[C@H]1N2
Reaction SMILES (left to right): [H][C@@]12NC3=C(N=C(N)NC3=O)N[C@]1([H])O[C@H](COP(=O)([O-])OP(=O)([O-])OC[C@H]1O[C@@H](N3/C=N\C4=C3N=CN=C4N)[C@H](O)[C@@H]1O)C1=C2S[Mo-2](=O)(=O)(=O)S1>>[H][C@@]12NC3=C(N=C(N)NC3=O)N[C@]1([H])O[C@H](COP(=O)([O-])OP(=O)([O-])OC[C@H]1O[C@@H](N3/C=N\C4=C3N=CN=C4N)[C@H](O)[C@@H]1O)C1=C2S[Mo-](=O)(=O)([O-])S1
Status: approved, chemically balanced.

Literature: PMID:34183818

These participants make up RHEA:79031: adenylyl MoO3-molybdopterin cofactor = adenylyl MoO2(OH)-molybdopterin cofactor
Gene Ontology function: GO:0061599 molybdopterin molybdotransferase activity
Cross-references: EcoCyc RXN-24142; MetaCyc RXN-24142
Comment: RHEA:79031 part of RHEA:35047
